Eed: innate immunity interactions (part 1 of 2)
Curated in InnateDB. Organism: Mus musculus.

- Eed interacts with Abce1 (physical association). coimmunoprecipitation, stem cell, embryo, PMID 24457600; affinity chromatography technology, PMID 24457600
- Eed interacts with Actg1 (physical association). coimmunoprecipitation, stem cell, embryo, PMID 24457600; affinity chromatography technology, PMID 24457600
- Eed interacts with Actr1a (physical association). coimmunoprecipitation, stem cell, embryo, PMID 24457600; affinity chromatography technology, PMID 24457600
- Eed interacts with Actr2 (physical association). coimmunoprecipitation, stem cell, embryo, PMID 24457600; affinity chromatography technology, PMID 24457600
- Eed interacts with Actr3 (physical association). coimmunoprecipitation, stem cell, embryo, PMID 24457600; affinity chromatography technology, PMID 24457600
- Eed interacts with Ahctf1 (physical association). coimmunoprecipitation, stem cell, embryo, PMID 24457600; affinity chromatography technology, PMID 24457600
- Eed interacts with Ahsa1 (physical association). coimmunoprecipitation, stem cell, embryo, PMID 24457600; affinity chromatography technology, PMID 24457600
- Eed interacts with Akap2 (physical association). coimmunoprecipitation, stem cell, embryo, PMID 24457600; affinity chromatography technology, PMID 24457600
- Eed interacts with Alyref (physical association). coimmunoprecipitation, stem cell, embryo, PMID 24457600; affinity chromatography technology, PMID 24457600
- Eed interacts with Ap2a1 (physical association). coimmunoprecipitation, stem cell, embryo, PMID 24457600; affinity chromatography technology, PMID 24457600
- Eed interacts with Ap2b1 (physical association). coimmunoprecipitation, stem cell, embryo, PMID 24457600; affinity chromatography technology, PMID 24457600
- Eed interacts with Ap2m1 (physical association). coimmunoprecipitation, stem cell, embryo, PMID 24457600; affinity chromatography technology, PMID 24457600
- Eed interacts with Ap2s1 (physical association). coimmunoprecipitation, stem cell, embryo, PMID 24457600; affinity chromatography technology, PMID 24457600
- Eed interacts with Ap3b1 (physical association). coimmunoprecipitation, stem cell, embryo, PMID 24457600; affinity chromatography technology, PMID 24457600
- Eed interacts with Arf3 (physical association). coimmunoprecipitation, stem cell, embryo, PMID 24457600; affinity chromatography technology, PMID 24457600
- Eed interacts with Arf6 (physical association). coimmunoprecipitation, stem cell, embryo, PMID 24457600; affinity chromatography technology, PMID 24457600
- Eed interacts with Arhgap1 (physical association). coimmunoprecipitation, stem cell, embryo, PMID 24457600; affinity chromatography technology, PMID 24457600
- Eed interacts with Arl1 (physical association). coimmunoprecipitation, stem cell, embryo, PMID 24457600; affinity chromatography technology, PMID 24457600
- Eed interacts with Arl8b (physical association). coimmunoprecipitation, stem cell, embryo, PMID 24457600; affinity chromatography technology, PMID 24457600
- Eed interacts with Arpc4 (physical association). coimmunoprecipitation, stem cell, embryo, PMID 24457600; affinity chromatography technology, PMID 24457600
- Eed interacts with Atad3a (physical association). coimmunoprecipitation, stem cell, embryo, PMID 24457600; affinity chromatography technology, PMID 24457600
- Eed interacts with Atp5b (physical association). coimmunoprecipitation, stem cell, embryo, PMID 24457600; affinity chromatography technology, PMID 24457600
- Eed interacts with Atp5j2 (physical association). coimmunoprecipitation, stem cell, embryo, PMID 24457600; affinity chromatography technology, PMID 24457600
- Eed interacts with Atp5l (physical association). coimmunoprecipitation, stem cell, embryo, PMID 24457600; affinity chromatography technology, PMID 24457600
- Eed interacts with Atxn10 (physical association). coimmunoprecipitation, stem cell, embryo, PMID 24457600; affinity chromatography technology, PMID 24457600
- Eed interacts with Bag2 (physical association). coimmunoprecipitation, stem cell, embryo, PMID 24457600; affinity chromatography technology, PMID 24457600
- Eed interacts with Bax (physical association). coimmunoprecipitation, stem cell, embryo, PMID 24457600; affinity chromatography technology, PMID 24457600
- Eed interacts with Bop1 (physical association). coimmunoprecipitation, stem cell, embryo, PMID 24457600; affinity chromatography technology, PMID 24457600
- Eed interacts with Braf (physical association). coimmunoprecipitation, stem cell, embryo, PMID 24457600; affinity chromatography technology, PMID 24457600
- Eed interacts with C330027C09Rik (physical association). coimmunoprecipitation, stem cell, embryo, PMID 24457600; affinity chromatography technology, PMID 24457600
- Eed interacts with Cacybp (physical association). coimmunoprecipitation, stem cell, embryo, PMID 24457600; affinity chromatography technology, PMID 24457600
- Eed interacts with Cand1 (physical association). coimmunoprecipitation, stem cell, embryo, PMID 24457600; affinity chromatography technology, PMID 24457600
- Eed interacts with Cand2 (physical association). coimmunoprecipitation, stem cell, embryo, PMID 24457600; affinity chromatography technology, PMID 24457600
- Eed interacts with Capn1 (physical association). coimmunoprecipitation, stem cell, embryo, PMID 24457600; affinity chromatography technology, PMID 24457600
- Eed interacts with Capn6 (physical association). coimmunoprecipitation, stem cell, embryo, PMID 24457600; affinity chromatography technology, PMID 24457600
- Eed interacts with Cbwd1 (physical association). coimmunoprecipitation, stem cell, embryo, PMID 24457600; affinity chromatography technology, PMID 24457600
- Eed interacts with Cct2 (physical association). coimmunoprecipitation, stem cell, embryo, PMID 24457600; affinity chromatography technology, PMID 24457600
- Eed interacts with Cct3 (physical association). coimmunoprecipitation, stem cell, embryo, PMID 24457600; affinity chromatography technology, PMID 24457600
- Eed interacts with Cct4 (physical association). coimmunoprecipitation, stem cell, embryo, PMID 24457600; affinity chromatography technology, PMID 24457600
- Eed interacts with Cct6a (physical association). coimmunoprecipitation, stem cell, embryo, PMID 24457600; affinity chromatography technology, PMID 24457600
- Eed interacts with Cct7 (physical association). coimmunoprecipitation, stem cell, embryo, PMID 24457600; affinity chromatography technology, PMID 24457600
- Eed interacts with Cct8 (physical association). coimmunoprecipitation, stem cell, embryo, PMID 24457600; affinity chromatography technology, PMID 24457600
- Eed interacts with Cdc42bpb (physical association). coimmunoprecipitation, stem cell, embryo, PMID 24457600; affinity chromatography technology, PMID 24457600
- Eed interacts with Cebpz (physical association). coimmunoprecipitation, stem cell, embryo, PMID 24457600; affinity chromatography technology, PMID 24457600
- Eed interacts with Chd4 (physical association). coimmunoprecipitation, stem cell, embryo, PMID 24457600; affinity chromatography technology, PMID 24457600
- Eed interacts with Cltc (physical association). coimmunoprecipitation, stem cell, embryo, PMID 24457600; affinity chromatography technology, PMID 24457600
- Eed interacts with Col4a1 (physical association). coimmunoprecipitation, stem cell, embryo, PMID 24457600; affinity chromatography technology, PMID 24457600
- Eed interacts with Col4a2 (physical association). coimmunoprecipitation, stem cell, embryo, PMID 24457600; affinity chromatography technology, PMID 24457600
- Eed interacts with Copa (physical association). coimmunoprecipitation, stem cell, embryo, PMID 24457600; affinity chromatography technology, PMID 24457600
- Eed interacts with Copb1 (physical association). coimmunoprecipitation, stem cell, embryo, PMID 24457600; affinity chromatography technology, PMID 24457600
- Eed interacts with Copb2 (physical association). coimmunoprecipitation, stem cell, embryo, PMID 24457600; affinity chromatography technology, PMID 24457600
- Eed interacts with Copg (physical association). coimmunoprecipitation, stem cell, embryo, PMID 24457600; affinity chromatography technology, PMID 24457600
- Eed interacts with Copz1 (physical association). coimmunoprecipitation, stem cell, embryo, PMID 24457600; affinity chromatography technology, PMID 24457600
- Eed interacts with Coro1c (physical association). coimmunoprecipitation, stem cell, embryo, PMID 24457600; affinity chromatography technology, PMID 24457600
- Eed interacts with Cpsf3 (physical association). coimmunoprecipitation, stem cell, embryo, PMID 24457600; affinity chromatography technology, PMID 24457600
- Eed interacts with Cse1l (physical association). coimmunoprecipitation, stem cell, embryo, PMID 24457600; affinity chromatography technology, PMID 24457600
- Eed interacts with Csrp1 (physical association). coimmunoprecipitation, stem cell, embryo, PMID 24457600; affinity chromatography technology, PMID 24457600
- Eed interacts with Ctcf (physical association). coimmunoprecipitation, stem cell, embryo, PMID 24457600; affinity chromatography technology, PMID 24457600
- Eed interacts with Ctnna1 (physical association). coimmunoprecipitation, stem cell, embryo, PMID 24457600; affinity chromatography technology, PMID 24457600
- Eed interacts with Ctnnd1 (physical association). coimmunoprecipitation, stem cell, embryo, PMID 24457600; affinity chromatography technology, PMID 24457600
- Eed interacts with Cubn (physical association). coimmunoprecipitation, stem cell, embryo, PMID 24457600; affinity chromatography technology, PMID 24457600
- Eed interacts with Cul1 (physical association). coimmunoprecipitation, stem cell, embryo, PMID 24457600; affinity chromatography technology, PMID 24457600
- Eed interacts with D19Bwg1357e (physical association). coimmunoprecipitation, stem cell, embryo, PMID 24457600; affinity chromatography technology, PMID 24457600
- Eed interacts with Dars (physical association). coimmunoprecipitation, stem cell, embryo, PMID 24457600; affinity chromatography technology, PMID 24457600
- Eed interacts with Dctn1 (physical association). coimmunoprecipitation, stem cell, embryo, PMID 24457600; affinity chromatography technology, PMID 24457600
- Eed interacts with Ddx1 (physical association). coimmunoprecipitation, stem cell, embryo, PMID 24457600; affinity chromatography technology, PMID 24457600
- Eed interacts with Ddx10 (physical association). coimmunoprecipitation, stem cell, embryo, PMID 24457600; affinity chromatography technology, PMID 24457600
- Eed interacts with Ddx18 (physical association). coimmunoprecipitation, stem cell, embryo, PMID 24457600; affinity chromatography technology, PMID 24457600
- Eed interacts with Ddx19a (physical association). coimmunoprecipitation, stem cell, embryo, PMID 24457600; affinity chromatography technology, PMID 24457600
- Eed interacts with Ddx21 (physical association). coimmunoprecipitation, stem cell, embryo, PMID 24457600; affinity chromatography technology, PMID 24457600
- Eed interacts with Ddx24 (physical association). coimmunoprecipitation, stem cell, embryo, PMID 24457600; affinity chromatography technology, PMID 24457600
- Eed interacts with Ddx27 (physical association). coimmunoprecipitation, stem cell, embryo, PMID 24457600; affinity chromatography technology, PMID 24457600
- Eed interacts with Ddx39 (physical association). coimmunoprecipitation, stem cell, embryo, PMID 24457600; affinity chromatography technology, PMID 24457600
- Eed interacts with Ddx3x (physical association). coimmunoprecipitation, stem cell, embryo, PMID 24457600; affinity chromatography technology, PMID 24457600
- Eed interacts with Ddx50 (physical association). coimmunoprecipitation, stem cell, embryo, PMID 24457600; affinity chromatography technology, PMID 24457600
- Eed interacts with Derl1 (physical association). coimmunoprecipitation, stem cell, embryo, PMID 24457600; affinity chromatography technology, PMID 24457600
- Eed interacts with Dhx15 (physical association). coimmunoprecipitation, stem cell, embryo, PMID 24457600; affinity chromatography technology, PMID 24457600
- Eed interacts with Dhx9 (physical association). coimmunoprecipitation, stem cell, embryo, PMID 24457600; affinity chromatography technology, PMID 24457600
- Eed interacts with Dkc1 (physical association). coimmunoprecipitation, stem cell, embryo, PMID 24457600; affinity chromatography technology, PMID 24457600
- Eed interacts with Dnajc10 (physical association). coimmunoprecipitation, stem cell, embryo, PMID 24457600; affinity chromatography technology, PMID 24457600
- Eed interacts with Dnm1l (physical association). coimmunoprecipitation, stem cell, embryo, PMID 24457600; affinity chromatography technology, PMID 24457600
- Eed interacts with Dnm2 (physical association). coimmunoprecipitation, stem cell, embryo, PMID 24457600; affinity chromatography technology, PMID 24457600
- Eed interacts with Dync1h1 (physical association). coimmunoprecipitation, stem cell, embryo, PMID 24457600; affinity chromatography technology, PMID 24457600
- Eed interacts with E430025E21Rik (physical association). coimmunoprecipitation, stem cell, embryo, PMID 24457600; affinity chromatography technology, PMID 24457600
- Eed interacts with Ebna1bp2 (physical association). coimmunoprecipitation, stem cell, embryo, PMID 24457600; affinity chromatography technology, PMID 24457600
- Eed interacts with Eef1a1 (physical association). coimmunoprecipitation, stem cell, embryo, PMID 24457600; affinity chromatography technology, PMID 24457600
- Eed interacts with Eef1g (physical association). coimmunoprecipitation, stem cell, embryo, PMID 24457600; affinity chromatography technology, PMID 24457600
- Eed interacts with Eef2 (physical association). coimmunoprecipitation, stem cell, embryo, PMID 24457600; affinity chromatography technology, PMID 24457600
- Eed interacts with Eftud2 (physical association). coimmunoprecipitation, stem cell, embryo, PMID 24457600; affinity chromatography technology, PMID 24457600
- Eed interacts with Ehd1 (physical association). coimmunoprecipitation, stem cell, embryo, PMID 24457600; affinity chromatography technology, PMID 24457600
- Eed interacts with Eif3a (physical association). coimmunoprecipitation, stem cell, embryo, PMID 24457600; affinity chromatography technology, PMID 24457600
- Eed interacts with Eif3b (physical association). coimmunoprecipitation, stem cell, embryo, PMID 24457600; affinity chromatography technology, PMID 24457600
- Eed interacts with Eif3c (physical association). coimmunoprecipitation, stem cell, embryo, PMID 24457600; affinity chromatography technology, PMID 24457600
- Eed interacts with Eif3d (physical association). coimmunoprecipitation, stem cell, embryo, PMID 24457600; affinity chromatography technology, PMID 24457600
- Eed interacts with Eif3f (physical association). coimmunoprecipitation, stem cell, embryo, PMID 24457600; affinity chromatography technology, PMID 24457600
- Eed interacts with Eif3k (physical association). coimmunoprecipitation, stem cell, embryo, PMID 24457600; affinity chromatography technology, PMID 24457600
- Eed interacts with Eif4a1 (physical association). coimmunoprecipitation, stem cell, embryo, PMID 24457600; affinity chromatography technology, PMID 24457600
- Eed interacts with Eif4g1 (physical association). coimmunoprecipitation, stem cell, embryo, PMID 24457600; affinity chromatography technology, PMID 24457600
- Eed interacts with Eif6 (physical association). coimmunoprecipitation, stem cell, embryo, PMID 24457600; affinity chromatography technology, PMID 24457600
- Eed interacts with Eny2 (physical association). coimmunoprecipitation, stem cell, embryo, PMID 24457600; affinity chromatography technology, PMID 24457600
- Eed interacts with Eprs (physical association). coimmunoprecipitation, stem cell, embryo, PMID 24457600; affinity chromatography technology, PMID 24457600
- Eed interacts with Eps8l2 (physical association). coimmunoprecipitation, stem cell, embryo, PMID 24457600; affinity chromatography technology, PMID 24457600
- Eed interacts with Erlin2 (physical association). coimmunoprecipitation, stem cell, embryo, PMID 24457600; affinity chromatography technology, PMID 24457600
- Eed interacts with Fam129b (physical association). coimmunoprecipitation, stem cell, embryo, PMID 24457600; affinity chromatography technology, PMID 24457600
- Eed interacts with Farsa (physical association). coimmunoprecipitation, stem cell, embryo, PMID 24457600; affinity chromatography technology, PMID 24457600
- Eed interacts with Fasn (physical association). coimmunoprecipitation, stem cell, embryo, PMID 24457600; affinity chromatography technology, PMID 24457600
- Eed interacts with Fbl (physical association). coimmunoprecipitation, stem cell, embryo, PMID 24457600; affinity chromatography technology, PMID 24457600
- Eed interacts with Fermt2 (physical association). coimmunoprecipitation, stem cell, embryo, PMID 24457600; affinity chromatography technology, PMID 24457600
- Eed interacts with Fmnl3 (physical association). coimmunoprecipitation, stem cell, embryo, PMID 24457600; affinity chromatography technology, PMID 24457600
- Eed interacts with Fxr2 (physical association). coimmunoprecipitation, stem cell, embryo, PMID 24457600; affinity chromatography technology, PMID 24457600
- Eed interacts with Fyttd1 (physical association). coimmunoprecipitation, stem cell, embryo, PMID 24457600; affinity chromatography technology, PMID 24457600
- Eed interacts with Galk1 (physical association). coimmunoprecipitation, stem cell, embryo, PMID 24457600; affinity chromatography technology, PMID 24457600
- Eed interacts with Gart (physical association). coimmunoprecipitation, stem cell, embryo, PMID 24457600; affinity chromatography technology, PMID 24457600
- Eed interacts with Gata4 (physical association). coimmunoprecipitation, stem cell, embryo, PMID 24457600; affinity chromatography technology, PMID 24457600
- Eed interacts with Gdi2 (physical association). coimmunoprecipitation, stem cell, embryo, PMID 24457600; affinity chromatography technology, PMID 24457600
- Eed interacts with Glt25d1 (physical association). coimmunoprecipitation, stem cell, embryo, PMID 24457600; affinity chromatography technology, PMID 24457600
- Eed interacts with Gnl3 (physical association). coimmunoprecipitation, stem cell, embryo, PMID 24457600; affinity chromatography technology, PMID 24457600
- Eed interacts with Gpi1 (physical association). coimmunoprecipitation, stem cell, embryo, PMID 24457600; affinity chromatography technology, PMID 24457600
- Eed interacts with Gsn (physical association). coimmunoprecipitation, stem cell, embryo, PMID 24457600; affinity chromatography technology, PMID 24457600
- Eed interacts with Gstp1 (physical association). coimmunoprecipitation, stem cell, embryo, PMID 24457600; affinity chromatography technology, PMID 24457600
- Eed interacts with Gtpbp4 (physical association). coimmunoprecipitation, stem cell, embryo, PMID 24457600; affinity chromatography technology, PMID 24457600
- Eed interacts with Hadha (physical association). coimmunoprecipitation, stem cell, embryo, PMID 24457600; affinity chromatography technology, PMID 24457600
- Eed interacts with Hdlbp (physical association). coimmunoprecipitation, stem cell, embryo, PMID 24457600; affinity chromatography technology, PMID 24457600
- Eed interacts with Hist1h2bm (physical association). coimmunoprecipitation, stem cell, embryo, PMID 24457600; affinity chromatography technology, PMID 24457600
- Eed interacts with Hist2h2ac (physical association). coimmunoprecipitation, stem cell, embryo, PMID 24457600; affinity chromatography technology, PMID 24457600
- Eed interacts with Hk2 (physical association). coimmunoprecipitation, stem cell, embryo, PMID 24457600; affinity chromatography technology, PMID 24457600
- Eed interacts with Hnrnpa1 (physical association). coimmunoprecipitation, stem cell, embryo, PMID 24457600; affinity chromatography technology, PMID 24457600
- Eed interacts with Hnrnpa3 (physical association). coimmunoprecipitation, stem cell, embryo, PMID 24457600; affinity chromatography technology, PMID 24457600
- Eed interacts with Hnrnpc (physical association). coimmunoprecipitation, stem cell, embryo, PMID 24457600; affinity chromatography technology, PMID 24457600
- Eed interacts with Hnrnpf (physical association). coimmunoprecipitation, stem cell, embryo, PMID 24457600; affinity chromatography technology, PMID 24457600
- Eed interacts with Hnrnpk (physical association). coimmunoprecipitation, stem cell, embryo, PMID 24457600; affinity chromatography technology, PMID 24457600
- Eed interacts with Hnrnpm (physical association). coimmunoprecipitation, stem cell, embryo, PMID 24457600; affinity chromatography technology, PMID 24457600
- Eed interacts with Hnrnpu (physical association). coimmunoprecipitation, stem cell, embryo, PMID 24457600; affinity chromatography technology, PMID 24457600
- Eed interacts with Hnrnpul2 (physical association). coimmunoprecipitation, stem cell, embryo, PMID 24457600; affinity chromatography technology, PMID 24457600
- Eed interacts with Hsd17b12 (physical association). coimmunoprecipitation, stem cell, embryo, PMID 24457600; affinity chromatography technology, PMID 24457600
- Eed interacts with Hsp90ab1 (physical association). coimmunoprecipitation, stem cell, embryo, PMID 24457600; affinity chromatography technology, PMID 24457600
- Eed interacts with Hspg2 (physical association). coimmunoprecipitation, stem cell, embryo, PMID 24457600; affinity chromatography technology, PMID 24457600
- Eed interacts with Hsph1 (physical association). coimmunoprecipitation, stem cell, embryo, PMID 24457600; affinity chromatography technology, PMID 24457600
- Eed interacts with Huwe1 (physical association). coimmunoprecipitation, stem cell, embryo, PMID 24457600; affinity chromatography technology, PMID 24457600
- Eed interacts with Igf2bp1 (physical association). coimmunoprecipitation, stem cell, embryo, PMID 24457600; affinity chromatography technology, PMID 24457600
- Eed interacts with Igf2bp2 (physical association). coimmunoprecipitation, stem cell, embryo, PMID 24457600; affinity chromatography technology, PMID 24457600
- Eed interacts with Ilf2 (physical association). coimmunoprecipitation, stem cell, embryo, PMID 24457600; affinity chromatography technology, PMID 24457600
- Eed interacts with Ilf3 (physical association). coimmunoprecipitation, stem cell, embryo, PMID 24457600; affinity chromatography technology, PMID 24457600
- Eed interacts with Immt (physical association). coimmunoprecipitation, stem cell, embryo, PMID 24457600; affinity chromatography technology, PMID 24457600
- Eed interacts with Imp3 (physical association). coimmunoprecipitation, stem cell, embryo, PMID 24457600; affinity chromatography technology, PMID 24457600
- Eed interacts with Ints1 (physical association). coimmunoprecipitation, stem cell, embryo, PMID 24457600; affinity chromatography technology, PMID 24457600
- Eed interacts with Ipo4 (physical association). coimmunoprecipitation, stem cell, embryo, PMID 24457600; affinity chromatography technology, PMID 24457600
- Eed interacts with Ipo5 (physical association). coimmunoprecipitation, stem cell, embryo, PMID 24457600; affinity chromatography technology, PMID 24457600
- Eed interacts with Ipo7 (physical association). coimmunoprecipitation, stem cell, embryo, PMID 24457600; affinity chromatography technology, PMID 24457600
- Eed interacts with Ipo9 (physical association). coimmunoprecipitation, stem cell, embryo, PMID 24457600; affinity chromatography technology, PMID 24457600
- Eed interacts with Iqgap1 (physical association). coimmunoprecipitation, stem cell, embryo, PMID 24457600; affinity chromatography technology, PMID 24457600
- Eed interacts with Itsn2 (physical association). coimmunoprecipitation, stem cell, embryo, PMID 24457600; affinity chromatography technology, PMID 24457600
- Eed interacts with Kdm1a (physical association). coimmunoprecipitation, stem cell, embryo, PMID 24457600; affinity chromatography technology, PMID 24457600
- Eed interacts with Kif11 (physical association). coimmunoprecipitation, stem cell, embryo, PMID 24457600; affinity chromatography technology, PMID 24457600
- Eed interacts with Kif2c (physical association). coimmunoprecipitation, stem cell, embryo, PMID 24457600; affinity chromatography technology, PMID 24457600
- Eed interacts with Kif4 (physical association). coimmunoprecipitation, stem cell, embryo, PMID 24457600; affinity chromatography technology, PMID 24457600
- Eed interacts with Kif5b (physical association). coimmunoprecipitation, stem cell, embryo, PMID 24457600; affinity chromatography technology, PMID 24457600
- Eed interacts with Kpna1 (physical association). coimmunoprecipitation, stem cell, embryo, PMID 24457600; affinity chromatography technology, PMID 24457600
- Eed interacts with Kpna2 (physical association). coimmunoprecipitation, stem cell, embryo, PMID 24457600; affinity chromatography technology, PMID 24457600
- Eed interacts with Kpnb1 (physical association). coimmunoprecipitation, stem cell, embryo, PMID 24457600; affinity chromatography technology, PMID 24457600
- Eed interacts with Krt18 (physical association). coimmunoprecipitation, stem cell, embryo, PMID 24457600; affinity chromatography technology, PMID 24457600
- Eed interacts with Krt8 (physical association). coimmunoprecipitation, stem cell, embryo, PMID 24457600; affinity chromatography technology, PMID 24457600
- Eed interacts with Lama1 (physical association). coimmunoprecipitation, stem cell, embryo, PMID 24457600; affinity chromatography technology, PMID 24457600
- Eed interacts with Lamb1 (physical association). coimmunoprecipitation, stem cell, embryo, PMID 24457600; affinity chromatography technology, PMID 24457600
- Eed interacts with Lamc1 (physical association). coimmunoprecipitation, stem cell, embryo, PMID 24457600; affinity chromatography technology, PMID 24457600
- Eed interacts with Las1l (physical association). coimmunoprecipitation, stem cell, embryo, PMID 24457600; affinity chromatography technology, PMID 24457600
- Eed interacts with Lbr (physical association). coimmunoprecipitation, stem cell, embryo, PMID 24457600; affinity chromatography technology, PMID 24457600
- Eed interacts with Lig1 (physical association). coimmunoprecipitation, stem cell, embryo, PMID 24457600; affinity chromatography technology, PMID 24457600
- Eed interacts with Lsm5 (physical association). coimmunoprecipitation, stem cell, embryo, PMID 24457600; affinity chromatography technology, PMID 24457600
- Eed interacts with Ltn1 (physical association). coimmunoprecipitation, stem cell, embryo, PMID 24457600; affinity chromatography technology, PMID 24457600
- Eed interacts with Lypla1 (physical association). coimmunoprecipitation, stem cell, embryo, PMID 24457600; affinity chromatography technology, PMID 24457600
- Eed interacts with Mad2l1 (physical association). coimmunoprecipitation, stem cell, embryo, PMID 24457600; affinity chromatography technology, PMID 24457600
- Eed interacts with Magoh (physical association). coimmunoprecipitation, stem cell, embryo, PMID 24457600; affinity chromatography technology, PMID 24457600
- Eed interacts with Mapk1 (physical association). coimmunoprecipitation, stem cell, embryo, PMID 24457600; affinity chromatography technology, PMID 24457600
- Eed interacts with Mars (physical association). coimmunoprecipitation, stem cell, embryo, PMID 24457600; affinity chromatography technology, PMID 24457600
- Eed interacts with Matr3 (physical association). coimmunoprecipitation, stem cell, embryo, PMID 24457600; affinity chromatography technology, PMID 24457600
- Eed interacts with Mcm3 (physical association). coimmunoprecipitation, stem cell, embryo, PMID 24457600; affinity chromatography technology, PMID 24457600
- Eed interacts with Mcm5 (physical association). coimmunoprecipitation, stem cell, embryo, PMID 24457600; affinity chromatography technology, PMID 24457600
- Eed interacts with Mcm6 (physical association). coimmunoprecipitation, stem cell, embryo, PMID 24457600; affinity chromatography technology, PMID 24457600
- Eed interacts with Mcm7 (physical association). coimmunoprecipitation, stem cell, embryo, PMID 24457600; affinity chromatography technology, PMID 24457600
- Eed interacts with Mms19 (physical association). coimmunoprecipitation, stem cell, embryo, PMID 24457600; affinity chromatography technology, PMID 24457600
- Eed interacts with Mov10 (physical association). coimmunoprecipitation, stem cell, embryo, PMID 24457600; affinity chromatography technology, PMID 24457600
- Eed interacts with Msh2 (physical association). coimmunoprecipitation, stem cell, embryo, PMID 24457600; affinity chromatography technology, PMID 24457600
- Eed interacts with Msh6 (physical association). coimmunoprecipitation, stem cell, embryo, PMID 24457600; affinity chromatography technology, PMID 24457600
- Eed interacts with Mtch2 (physical association). coimmunoprecipitation, stem cell, embryo, PMID 24457600; affinity chromatography technology, PMID 24457600
- Eed interacts with Myef2 (physical association). coimmunoprecipitation, stem cell, embryo, PMID 24457600; affinity chromatography technology, PMID 24457600
- Eed interacts with Myh9 (physical association). coimmunoprecipitation, stem cell, embryo, PMID 24457600; affinity chromatography technology, PMID 24457600
- Eed interacts with Myo1b (physical association). coimmunoprecipitation, stem cell, embryo, PMID 24457600; affinity chromatography technology, PMID 24457600
- Eed interacts with Myo1e (physical association). coimmunoprecipitation, stem cell, embryo, PMID 24457600; affinity chromatography technology, PMID 24457600
- Eed interacts with Naa25 (physical association). coimmunoprecipitation, stem cell, embryo, PMID 24457600; affinity chromatography technology, PMID 24457600
- Eed interacts with Nat10 (physical association). coimmunoprecipitation, stem cell, embryo, PMID 24457600; affinity chromatography technology, PMID 24457600
- Eed interacts with Ncapd2 (physical association). coimmunoprecipitation, stem cell, embryo, PMID 24457600; affinity chromatography technology, PMID 24457600
- Eed interacts with Nckap1 (physical association). coimmunoprecipitation, stem cell, embryo, PMID 24457600; affinity chromatography technology, PMID 24457600
- Eed interacts with Ncl (physical association). coimmunoprecipitation, stem cell, embryo, PMID 24457600; affinity chromatography technology, PMID 24457600
- Eed interacts with Ndufs1 (physical association). coimmunoprecipitation, stem cell, embryo, PMID 24457600; affinity chromatography technology, PMID 24457600
- Eed interacts with Nedd4 (physical association). coimmunoprecipitation, stem cell, embryo, PMID 24457600; affinity chromatography technology, PMID 24457600
- Eed interacts with Nek9 (physical association). coimmunoprecipitation, stem cell, embryo, PMID 24457600; affinity chromatography technology, PMID 24457600
- Eed interacts with Nfkb2 (physical association). coimmunoprecipitation, stem cell, embryo, PMID 24457600; affinity chromatography technology, PMID 24457600
- Eed interacts with Nhp2l1 (physical association). coimmunoprecipitation, stem cell, embryo, PMID 24457600; affinity chromatography technology, PMID 24457600
- Eed interacts with Nid2 (physical association). coimmunoprecipitation, stem cell, embryo, PMID 24457600; affinity chromatography technology, PMID 24457600
- Eed interacts with Nip7 (physical association). coimmunoprecipitation, stem cell, embryo, PMID 24457600; affinity chromatography technology, PMID 24457600
- Eed interacts with Noc2l (physical association). coimmunoprecipitation, stem cell, embryo, PMID 24457600; affinity chromatography technology, PMID 24457600